# CDK4 subfamily
Class: enzyme

Members:
- cyclin dependent kinase 4: CDK4 (cyclin dependent kinase 4)
- cyclin dependent kinase 6: CDK6 (cyclin dependent kinase 6)